Candidate Caenorhabditis elegans genes, from OCR of the figure and alias matching: cat-2, tph-1, mod-5, mod-1, ser-4

Caption: Schematic diagram of the neurotransmitter controlled behaviors and the associated mutant used in this study. The CAT-2 gene encodes for tyrosine hydroxylase and is the primary pathway for dopamine (DA) synthesis. Serotonin synthesis requires the TPH-1 tryptophan hydroxylase gene. Serotonin is removed from the synaptic space by the MOD-5 serotonin reuptake transporter. MOD-1 receptor encodes an ionotropic 5HT receptor and SER-4 belongs to the class of metabotropic G-protein-coupled 5HT receptors, and is homologous to mammalian 5-HT1 receptor class. The drug aldicarb is a cholinesterase inhibitor that causes an accumulation of acetylcholine at the neuromuscular junction, which eventually leads to paralysis. Exogenous 5-HT can inhibit this behavior. 5-HT stimulates egg-laying in C. elegans and both dopamine and acetylcholine inhibit it.
Paper: Bilobalide modulates serotonin-controlled behaviors in the nematode Caenorhabditis elegans. Marishka K Brown, et al. BMC Neurosci. 2009;10:62-62. PMC2714043, F2
Pathway figure: Schematic diagram of the neurotransmitter controlled behaviors and the associated mutant used in this study
